Mucus cell differentiation during epidermal development enabled by mib1 Drer
GO-CAM causal activity model. Organism: Danio rerio.

Activities:
1. activity of mib1 [mutant phenotype: PMID 34962934]
   is causally upstream of or within epidermal cell differentiation [mutant phenotype: PMID 34962934]

Gene products: mib1